A compound

Properties:
- Formula: C2H2Cl4
- Exact mass: 165.8911
- Mol weight: 167.84

The compound described above: 1,1,1,2-Tetrachloroethane
KEGG compound C14705

Cross-references:
- CAS: 630-20-6
- PubChem: 17395704
- NIKKAJI: J3.311A
